MNXR106930: carboxymethyloxysuccinate glycolate-lyase (fumarate-forming)

Reaction: glycolate + fumarate = carboxymethoxysuccinate
Mass and charge balanced.
Compounds:
- glycolate (MNXM222; chebi:29805), C2H3O3, charge -1, SMILES O=C([O-])CO
- fumarate (MNXM737340; chebi:29806), C4H2O4, charge -2, SMILES O=C([O-])/C=C/C(=O)[O-]
- carboxymethoxysuccinate (MNXM4275; chebi:57992), C6H5O7, charge -3, SMILES O=C([O-])COC(CC(=O)[O-])C(=O)[O-]
EC numbers: 4.2.99.12 (carboxymethyloxysuccinate lyase)

The same reaction in each source database:
- KEGG R01336 (carboxymethyloxysuccinate glycolate-lyase (fumarate-forming)): Carboxymethyloxysuccinate <=> Fumarate + Glycolate
- MetaCyc CARBOXYMETHYLOXYSUCCINATE-LYASE-RXN: carboxymethyloxysuccinate => fumarate + glycolate
- Rhea 12336: carboxymethoxysuccinate = glycolate + fumarate
- ModelSEED rxn00981 (carboxymethyloxysuccinate glycolate-lyase (fumarate-forming); Carboxymethyloxysuccinate glycolate-lyase; R01336; carbon-oxygen lyase; carboxymethyloxysuccinate glycolate-lyase; carboxymethyloxysuccinate lyase): Carboxymethyloxysuccinate = Fumarate + Glycolate
